# YtrA regulon

Organism: Staphylococcus haemolyticus JCSC1435
Source: RegPrecise 3
Regulator type: Transcription factor
Regulation mode: repressor
Size: 5 genes in 1 operons
Method: comparative genomics reconstruction; positions are relative to the first gene's start codon

Regulated operons:
Operon ytrA-ytrB-SA1746-SA1745-SA1744
  Sites: TGTATCTATAATGTATATACA at -127 (score 6.4); TGTGTATACTATTTATATACA at -41 (score 6.6)
  ytrA (SH1021): transcription regulator GntR family
  ytrB (SH1022): ABC transporter (ATP-binding protein)
  SA1746 (SH1023): putative membrane protein
  SA1745 (SH1024): ABC transporter (ATP-binding protein)
  SA1744 (SH1025): putative membrane protein

Biological process: Hypothetical ABC transporter
Regulator family: GntR/Others
Regulator locus tag: SH1021
Regulog: YtrA - Staphylococcaceae
